Oil mobilization pathway in oil seeds
Expression regulation of MALATE SYNTHASE involved in glyoxylate cycle during protocorm development in Phalaenopsis aphrodite (Orchidaceae). Wan-Lin Wu, et al. Sci Rep. 2020;10:10123. PMC7308390, Figure 1

Oil mobilization pathway in oil seeds. 1, triacylglycerol lipase; 2, fatty acid β-oxidation; 3, citrate synthase; 4, aconitate hydratase; 5, isocitrate lyase; 6, malate synthase; 7, malate dehydrogenase; 8, isocitrate dehydrogenase; 9, 2-oxoglutarate dehydrogenase and succinyl-CoA synthetase; 10, succinate dehydrogenase; 11, fumarate hydratase; 12, phosphoenolpyruvate carboxykinase; 13, gluconeogenesis.
